Tyr, Phe, Trp Biosynthesis in an unnamed organism
Subsystem of Jerby2010_Liver_Metabolism (BioModels MODEL1009150002), a genome-scale metabolic model of an unnamed organism. It holds 1 reaction and 1 gene.

1. L-Phenylalanine,tetrahydrobiopterin:oxygen oxidoreductase (4-hydroxylating)
   O2 + L-Phenylalanine + Tetrahydrobiopterin → Tetrahydrobiopterin-4a-carbinolamine + L-Tyrosine  (cytoplasm)
   Genes: 5053.1